ATP:D-glucose 6-phosphotransferase
KEGG reaction R00299

[Equation]
ATP + D-Glucose <=> ADP + D-Glucose 6-phosphate

[Compounds]
ATP (C00002, C10H16N5O13P3)
ADP (C00008, C10H15N5O10P2)
D-Glucose (C00031, C6H12O6)
D-Glucose 6-phosphate (C00092, C6H13O9P)

[Substrate-product pairs]
ATP / ADP (RC00002)
D-Glucose / D-Glucose 6-phosphate (RC00017)

[Pathways]
Starch and sucrose metabolism (map00500)
Streptomycin biosynthesis (map00521)
Neomycin, kanamycin and gentamicin biosynthesis (map00524)
Metabolic pathways (map01100)
Biosynthesis of secondary metabolites (map01110)

[Enzymes]
hexokinase (EC 2.7.1.1)
glucokinase (EC 2.7.1.2)

[Orthologs]
hexokinase (HK, K00844): human HK1, HK2, HK3, HKDC1; budding yeast GLK1, EMI2, HXK1, HXK2, NGK1; Arabidopsis HXK3, HKL1, HXK2, ATHXK4, HXK1, HKL3
glucokinase (glk, K00845): E. coli glk
glucokinase (GCK, K12407): human GCK
glucokinase (glk, K25026)

[Cross-references]
RHEA: 17828
